7-hydroxy-4'5'-dimethoxyisoflavone (cpd25721) in ModelSEED biochemistry

formula C17H13O5, charge -1, mass 298.0; SMILES COc1ccc(-c2coc3cc([O-])ccc3c2=O)cc1OC; InChIKey VFZIJLPRJAQGFO-UHFFFAOYSA-M

MetaCyc CPD-9530

Formed in:
- S-Adenosyl-L-methionine + Calycosin <=> S-Adenosyl-homocysteine + H+ + 7-hydroxy-4'5'-dimethoxyisoflavone (rxn25331, EC 2.1.1.-)
Consumed in:
- 7-hydroxy-4'5'-dimethoxyisoflavone => 2',7-dihydroxy-4',5'-dimethoxyisoflavone (rxn25332)